A compound

Properties:
Formula: C6H13NO2
Exact mass: 131.0946
Mol weight: 131.17

Classification:
Compounds with biological roles > Peptides > Amino acids > Other amino acids

The compound described above: D-Leucine
KEGG compound C01570
Also called: D-2-Amino-4-methylvaleric acid

Cross-references:
CAS: 328-38-1
PubChem: 4727
PDB-CCD: DLE[PDBj]
NIKKAJI: J1.197E
